tenellin biosynthesis cytochrome P450 monooxygenase
KEGG ortholog K21446
Symbol: TENA

Functional classification
  KEGG Orthology (KO) > Not Included in Pathway or Brite > Unclassified: metabolism > Secondary metabolism

Cross-references
  COG: COG2124

References
  Halo LM et al. Late stage oxidations during the biosynthesis of the 2-pyridone tenellin in the entomopathogenic fungus Beauveria bassiana. J Am Chem Soc 130:17988-96 (2008) PMID:19067514
